A mathematical model

Compartments: cyt (size 1); nucl (size 1)

Species
- BS_P [nucl]: initial 0
- PARP1 [nucl]: initial 187881
- PARP1DSB_b [nucl]: initial 0
- PARP1_b [nucl]: initial 0
- parPARP1_b [nucl]: initial 0
- parPARP1 [nucl]: initial 0
- BS_M [nucl]: initial 0
- MRN [nucl]: initial 8.78649e+06
- MRN_b [nucl]: initial 0
- AMRN_b [nucl]: initial 0
- ATM_n [nucl]: initial 7282.32
- pATM_n [nucl]: initial 0
- IKKg [nucl]: initial 97513
- sig [nucl]: initial 0
- spIKKg_n [nucl]: initial 0
- TRAF6 [cyt]: initial 100
- AT [cyt]: initial 0
- ATT [cyt]: initial 0
- TAK1 [cyt]: initial 1.64785e+06
- pIKK [cyt]: initial 0

Reactions
1. reaction1: (nothing) => BS_P [nucl]
   rate = DNAb * k_DNAb
2. reaction2: BS_P [nucl] + PARP1 [nucl] => PARP1DSB_b [nucl]
   rate = BS_P * PARP1 * kon
3. reaction3: PARP1DSB_b [nucl] => BS_P [nucl] + PARP1 [nucl]
   rate = PARP1DSB_b * koff
4. reaction4: PARP1 [nucl] => PARP1_b [nucl]
   modifier: parPARP1_b [nucl] (raises the rate)
   rate = PARP1 * kr * parPARP1_b
5. reaction5: PARP1_b [nucl] => PARP1 [nucl]
   rate = PARP1_b * koff2
6. reaction6: PARP1DSB_b [nucl] => parPARP1_b [nucl]
   rate = AB * PARP1DSB_b * vact
7. reaction7: PARP1_b [nucl] => parPARP1_b [nucl]
   rate = AB * PARP1_b * vact
8. reaction8: parPARP1_b [nucl] => parPARP1 [nucl]
   rate = koff_act * parPARP1_b
9. reaction9: parPARP1 [nucl] => PARP1 [nucl]
   rate = kdepar * parPARP1
10. reaction10: (nothing) => BS_M [nucl]
   rate = DNAb * k_DNAb
11. reaction11: BS_M [nucl] + MRN [nucl] => MRN_b [nucl]
   rate = BS_M * MRN * k4 + BS_M * MRN * MRN_b^n * k1 / (km + MRN_b^n)
12. reaction12: MRN_b [nucl] + ATM_n [nucl] => AMRN_b [nucl]
   rate = ATM_n * MRN_b * k2
13. reaction13: AMRN_b [nucl] => MRN_b [nucl] + pATM_n [nucl]
   rate = AMRN_b * k5 + AMRN_b * k3 * pATM_n^n / (km2 + pATM_n^n)
14. reaction14: parPARP1 [nucl] + pATM_n [nucl] + IKKg [nucl] => sig [nucl]
   rate = IKKg * SFM_k1 * pATM_n * parPARP1
15. reaction15: sig [nucl] => PARP1 [nucl] + pATM_n [nucl] + spIKKg_n [nucl]
   rate = SFM_k2 * sig
16. reaction16: pATM_n [nucl] + TRAF6 [cyt] => AT [cyt]
   rate = TM_k1 * TRAF6 * pATM_n
17. reaction17: AT [cyt] + TAK1 [cyt] => ATT [cyt]
   rate = AT * TAK1 * TM_k2
18. reaction18: spIKKg_n [nucl] => pIKK [cyt]
   modifier: ATT [cyt] (raises the rate)
   rate = ATT * TM_k3 * spIKKg_n

Rules and equations
- DNAb = {0 if time < 0; otherwise 1} - {0 if time - 1 < 0; otherwise 1}
- AB = 1

Parameters
k_DNAb = 1400 item second^-1; kon = 1.25074e-09 item^-1 second^-1; koff = 0.040862 second^-1; kr = 0.00836135 item^-1 second^-1; koff2 = 823.349 second^-1; vact = 6.77559 second^-1; koff_act = 12.9005 second^-1; kdepar = 1 second^-1; k4 = 3.33116e-10 item^-1 second^-1; n = 2; k1 = 1.10165e-09 item^-1 second^-1; km = 6115.95 item^2
k2 = 6.27525e-06 item^-1 second^-1; k5 = 0.000392878 second^-1; k3 = 0.000646354 second^-1; km2 = 88.323 item^2; SFM_k1 = 9.84508e-08 item^-2 second^-1; SFM_k2 = 0.0527834 second^-1; TM_k1 = 2.905e-05 item^-1 second^-1; TM_k2 = 5.72772e-11 item^-1 second^-1; TM_k3 = 0.000145248 item^-1 second^-1; init_PARP1 = 187881 item; init_MRN = 8.78649e+06 item; init_ATM_n = 7282.32 item
init_IKKg = 97513 item; init_TRAF6 = 100 item; init_TAK1 = 1.64785e+06 item

Initial assignments
- PARP1 = init_PARP1
- MRN = init_MRN
- ATM_n = init_ATM_n
- IKKg = init_IKKg
- TRAF6 = init_TRAF6
- TAK1 = init_TAK1

This is Konrath2023_genotoxic_stress_induced_IKK_NFkB_signaling (BioModels MODEL2307130001).

Publication: doi:10.1016/j.isci.2023.107917